Drug: Tobramycin sulfate (USP)
KEGG drug D02542
Also called: Nebcin (TN)

Properties:
Formula: (C18H37N5O9)2. 5H2SO4
Exact mass: 1424.3552
Mol weight: 1425.4214

Efficacy:
Antibacterial, Protein biosynthesis inhibitor

Targets:
50S ribosomal subunit
30S ribosomal subunit

Pathways of the targets:
Ribosome (ko03010)

Interactions:
Drug interaction

Class:
Antibacterial
DG01447  Aminoglycoside antibiotic

Products:
TOBRAMYCIN (Baxter Healthcare Corporation), TOBRAMYCIN (Eugia US LLC), TOBRAMYCIN (Fosun Pharma USA), TOBRAMYCIN (Fresenius Kabi USA), TOBRAMYCIN (Fresenius Kabi USA), TOBRAMYCIN (Fresenius Kabi USA), TOBRAMYCIN (Gland Pharma Limited), TOBRAMYCIN (Gland Pharma Limited), TOBRAMYCIN (Gland Pharma Limited), TOBRAMYCIN (Hospira), TOBRAMYCIN (Mylan Institutional LLC), TOBRAMYCIN (Northstar Rx LLC), TOBRAMYCIN (XGen Pharmaceuticals DJB), TOBRAMYCIN (Xiromed LLC)

Classification:
Anatomical Therapeutic Chemical (ATC) classification > J ANTIINFECTIVES FOR SYSTEMIC USE > J01 ANTIBACTERIALS FOR SYSTEMIC USE > J01G AMINOGLYCOSIDE ANTIBACTERIALS > J01GB Other aminoglycosides > J01GB01 Tobramycin
Anatomical Therapeutic Chemical (ATC) classification > S SENSORY ORGANS > S01 OPHTHALMOLOGICALS > S01A ANTIINFECTIVES > S01AA Antibiotics > S01AA12 Tobramycin
USP drug classification > Antibacterials > Aminoglycosides > Tobramycin
USP drug classification > Ophthalmic Agents > Ophthalmic Anti-Infectives > Antibacterials, Ophthalmic > Tobramycin
Drug groups > Antibacterial > DG01447  Aminoglycoside antibiotic > DG00608  Tobramycin
Drug classes > Antibacterial > DG01447  Aminoglycoside antibiotic
Antimicrobials > Antibacterials > Protein biosynthesis inhibitor > Aminoglycoside

Comment:
ATC code: J01GB01 S01AA12
Chemical structure group: DG00608
Product (DG00608): D00063<JP/US> D02542<US>

Cross-references:
CAS: 79645-27-5
PubChem: 17396713
LigandBox: D02542
